Lysozyme C, tracheal isozyme (UniProt Q27996, BMDBP00708)

Organism: Bos taurus
Type: enzyme
EC: 3.2.1.17
General function: Involved in lysozyme activity
Specific function: Lysozymes have primarily a bacteriolytic function; those in tissues and body fluids are associated with the monocyte-macrophage system and enhance the activity of immunoagents.

Associated metabolites
N-Acetyl-D-glucosamine; Chitin